Organism: Lachnoclostridium phytofermentans (strain ATCC 700394 / DSM 18823 / ISDg) (Clostridium phytofermentans)

Sub-pathway: D-glyceraldehyde 3-phosphate and glycerone phosphate from D-glucose
Step 2 of 4: Glucose-6-phosphate isomerase, gene pgi (Cphy_0419), UniProt A9KHD9, EC 5.3.1.9
  alpha-D-glucose 6-phosphate = beta-D-fructose 6-phosphate [RHEA:11816]
  Location: Cytoplasm
  Function: Catalyzes the reversible isomerization of glucose-6-phosphate to fructose-6-phosphate.
  Evidence for the pathway: by sequence model

Sub-pathway: D-glyceraldehyde 3-phosphate from glycerone phosphate
Step 1 of 1: Triosephosphate isomerase, gene tpiA (Cphy_2874), UniProt A9KPF8, EC 5.3.1.1
  D-glyceraldehyde 3-phosphate = dihydroxyacetone phosphate [RHEA:18585]
  Location: Cytoplasm
  Function: Involved in the gluconeogenesis. Catalyzes stereospecifically the conversion of dihydroxyacetone phosphate (DHAP) to D-glyceraldehyde-3-phosphate (G3P).
  Evidence for the pathway: by sequence model

Sub-pathway: pyruvate from D-glyceraldehyde 3-phosphate
Step 3 of 5: 2,3-bisphosphoglycerate-dependent phosphoglycerate mutase, gene gpmA (Cphy_2651), UniProt A9KN01, EC 5.4.2.11
  (2R)-2-phosphoglycerate = (2R)-3-phosphoglycerate [RHEA:15901]
  Evidence for the pathway: by sequence model
Step 3 of 5: 2,3-bisphosphoglycerate-independent phosphoglycerate mutase, gene gpmI (Cphy_2868), UniProt A9KPF4, EC 5.4.2.12
  (2R)-2-phosphoglycerate = (2R)-3-phosphoglycerate [RHEA:15901]
  Cofactors: Mn(2+)
  Evidence for the pathway: by sequence model
Step 4 of 5: Enolase, gene eno (Cphy_3001), UniProt A9KQ46, EC 4.2.1.11
  (2R)-2-phosphoglycerate = phosphoenolpyruvate + H2O [RHEA:10164]
  Cofactors: Mg(2+)
  Location: Cytoplasm. Secreted. Cell surface
  Evidence for the pathway: by sequence model

Pathway: glycolysis (carbohydrate degradation) in Lachnoclostridium phytofermentans (strain ATCC 700394 / DSM 18823 / ISDg) (Clostridium phytofermentans).
